Possible Homo sapiens genes, matched automatically to the figure's text: IL15, STAT5A, STAT5B, FUT1, IL7R, NFIL3, IL2RB, ATP7A

Caption: IL-15 response during natural killer cell development. The developmental stages of mouse NK cells in the bone marrow and periphery are shown, together with the IL-15R expression and IL-15 response. HSC, hematopoietic stem cell; CLP, common lymphoid progenitor; NKP, NK precursor; iNK, immature NK cell; mNK, mature NK cell.
Paper: IL-15–PI3K–AKT–mTOR: A Critical Pathway in the Life Journey of Natural Killer Cells. Alaa Kassim Ali, et al. Front Immunol. 2015;6:355. PMC4507451, Figure 1
Pathway figure: IL-15 response during natural killer cell development
